Ortholog: Tat-targeted selenate reductase subunit YnfE
KEGG ortholog K07309
Symbol: ynfE
EC: 1.97.1.9

Reactions catalysed:
- Selenite + H2O + Ferricytochrome c <=> Selenate + Ferrocytochrome c (R07229)

Pathways:
- Selenocompound metabolism (map00450)

Functional classification:
- KEGG Orthology (KO) > Brite Hierarchies > Protein families: signaling and cellular processes > Transporters
- Enzymes > 1. Oxidoreductases > 1.97  Other oxidoreductases > 1.97.1  Sole sub-subclass for oxidoreductases that do not belong in the other subclasses > 1.97.1.9  selenate reductase (cytochrome c)
- Transporters > Other transporters > Transmembrane electron carriers

Genes in model organisms:
- Escherichia coli K-12 MG1655: ynfE

Cross-references:
- COG: COG0243
- GO: 0033797
- TC: 5.A.3.3.1

References:
- Lubitz SP and Weiner JH. The Escherichia coli ynfEFGHI operon encodes polypeptides which are paralogues of dimethyl sulfoxide reductase (DmsABC). Arch Biochem Biophys 418:205-16 (2003) doi:10.1016/j.abb.2003.08.008
- Guymer D et al. A genetic analysis of in vivo selenate reduction by Salmonella enterica serovar Typhimurium LT2 and Escherichia coli K12. Arch Microbiol 191:519-28 (2009) doi:10.1007/s00203-009-0478-7
